MNXR162080: Phospholipid: diacylglycerol acyltransferase (16:0/16:0/16:0)

Reaction: 1-18:1(9Z)-2-lysophosphatidylcholine (MNXM1091652) + Triacylglycerol (16:0/16:0/16:0) (MNXM1094173) = Phosphatidylcholine(18:1(9Z)/16:0) (MNXM1093763) + 1,2-dihexadecanoyl-sn-glycerol (MNXM3132)
Not balanced or not checked.

The same reaction in each source database:
- BiGG PLDAGAT_PALM_PALM_PALM_PC_5_c (Phospholipid: diacylglycerol acyltransferase (16:0/16:0/16:0)): 1-18:1(9Z)-2-lysophosphatidylcholine + Triacylglycerol (16:0/16:0/16:0) = 1,2-Diacyl-sn-glycerol (dihexadecanoyl, n-C16:0) + Phosphatidylcholine(18:1(9Z)/16:0)
